Causal activity model. Organism: Homo sapiens.

1. receptor ligand activity, enabled by ICAM1 [direct assay: PMID 12526797, PMID 3340213]
   input: integrin alphaL-beta2 complex [PMID 3340213]
   occurs in: plasma membrane [PMID 3086451, PMID 3340213]
   part of: cell-cell adhesion mediated by integrin (part of leukocyte cell-cell adhesion) [PMID 3340213]
   directly positively regulates (+) step 2 (integrin alphaL-beta2 complex cell adhesion receptor activity) [direct assay: PMID 12526797, PMID 3340213]
2. cell adhesion receptor activity, enabled by integrin alphaL-beta2 complex (made of ITGAL, ITGB2) [direct assay: PMID 3340213]
   occurs in: plasma membrane (part of leukocyte) [PMID 15684041, PMID 16301335]
   part of: cell-cell adhesion mediated by integrin (part of leukocyte cell-cell adhesion) [PMID 3340213]

Gene products: ICAM1, ITGAL, ITGB2

Model: Leukocyte cell-cell adhesion mediated by ICAM1 receptor ligand and integrin ITGAL:ITGB2 complex receptor (HUMAN)